C4 photosynthetic carbon assimilation cycle, PEPCK type

Organisms with evidence: Arabidopsis thaliana, Escherichia coli str. K-12 substr. MG1655, Homo sapiens, Pyrococcus furiosus, Panicum miliaceum, Zea mays, Methanothermobacter thermautotrophicus str. Delta H, Methylorubrum extorquens AM1, Pseudoalteromonas translucida TAC125, Rattus norvegicus, Sus scrofa, Methanocaldococcus jannaschii, Saccharomyces cerevisiae, Saccharolobus solfataricus, Spinacia oleracea, Megathyrsus maximus, Flaveria bidentis, Parasynechococcus marenigrum WH 8102
Source: MetaCyc

Steps:
1. pyruvate + L-glutamate <=> L-alanine + 2-oxoglutarate (EC 2.6.1.2; ALANINE-AMINOTRANSFERASE-RXN)
   enzyme: alanine:2-oxoglutarate aminotransferase [Arabidopsis thaliana], encoded by AOAT1 (At1g23310), AOAT2 (At1g70580)
   enzyme: alanine transaminase, gene not recorded
   enzyme: glutamate—pyruvate aminotransferase [Escherichia coli], encoded by alaA (b2290), alaC (b2379); located in cytosol
   enzyme: alanine aminotransferase [Homo sapiens], encoded by GPT (P24298); cofactors: pyridoxal 5'-phosphate; located in cytosol
   enzyme: L-alanine:2-oxoglutarate aminotransferase [Arabidopsis thaliana], encoded by TAA1 (At1g70560); located in cytoplasm
   enzyme: glutamate—pyruvate aminotransferase, gene not recorded (protein glutamate—pyruvate aminotransferase AlaB)
   enzyme: alanine aminotransferase [Pyrococcus furiosus], encoded by aat (Q9P9M8)
   enzyme: alanine transaminase [Panicum miliaceum], encoded by AlaAT-2 (P34106)
   enzyme: alanine aminotransferase [Homo sapiens], encoded by GPT2 (Q8TD30); located in cytosol
   enzyme: alanine aminotransferase [Escherichia coli], encoded by alaB
   follows step 3
2. L-alanine => L-alanine [out] (TRANS-RXN-399)
   enzyme: L-alanine translocation, gene not recorded
3. 2-oxoglutarate + L-alanine <=> L-glutamate + pyruvate (EC 2.6.1.2; RXN-13698)
   enzyme: alanine transaminase [Panicum miliaceum], encoded by AlaAT-2 (P34106)
   enzyme: alanine transaminase, gene not recorded
   follows step 1
4. pyruvate + phosphate + ATP <=> H+ + phosphoenolpyruvate + AMP + diphosphate (EC 2.7.9.1; PYRUVATEORTHOPHOSPHATE-DIKINASE-RXN)
   enzyme: pyruvate phosphate dikinase, gene not recorded
   enzyme: pyruvate, phosphate dikinase [Zea mays], encoded by pdk1; located in chloroplast
5. phosphoenolpyruvate => phosphoenolpyruvate [out] (TRANS-RXN-400)
   no enzyme is linked to this step in the database
6. phosphoenolpyruvate + hydrogencarbonate => phosphate + oxaloacetate (EC 4.1.1.31; PEPCARBOX-RXN)
   enzyme: phosphoenolpyruvate carboxylase, gene not recorded
   enzyme: phosphoenolpyruvate carboxylase [Arabidopsis thaliana], encoded by PPC3 (At3g14940); located in cytosol
   enzyme: phosphoenolpyruvate carboxylase, gene not recorded; cofactors: Mg2+; activated by β-D-glucose 6-phosphate (allosteric), glycine (allosteric); inhibited by (S)-malate (allosteric), L-aspartate (allosteric)
   enzyme: phosphoenolpyruvate carboxylase [Methanothermobacter thermautotrophicus], encoded by ppcA (MTH_943); activated by Mg2+ (allosteric); inhibited by GTP, L-aspartate, ATP, potassium chloride, sodium chloride, ADP
   enzyme: phosphoenolpyruvate carboxylase [Methylobacterium extorquens], encoded by ppcA (MexAM1_META1p1732)
   enzyme: phosphoenolpyruvate carboxylase, gene not recorded; activated by phosphate
   enzyme: phosphoenolpyruvate carboxylase [Escherichia coli], encoded by ppc (b3956); cofactors: Mg2+; activated by dioxane, acetyl-CoA (allosteric), β-D-fructose 1,6-bisphosphate (allosteric), GTP (allosteric), CDP, CMP, an alcohol; inhibited by L-aspartate (allosteric), (S)-malate (allosteric), (RS)-phosphomalate, phospholactate (competitive); located in cytosol
   enzyme: phosphoenolpyruvate carboxylase [Zea mays], encoded by pep1; located in cytoplasm
   follows step 4
7. oxaloacetate + L-glutamate <=> L-aspartate + 2-oxoglutarate (EC 2.6.1.1; ASPAMINOTRANS-RXN)
   enzyme: aspartate aminotransferase [Pseudoalteromonas haloplanktis], encoded by aspC (Q3IED5)
   enzyme: aspartate transaminase [Rattus norvegicus], encoded by Got1 (P13221)
   enzyme: aspartate aminotransferase [Sus scrofa], encoded by GOT1 (P00503); cofactors: pyridoxal 5'-phosphate; inhibited by glutarate, maleate, succinate, adipate; located in cytosol
   enzyme: aspartate transaminase [Panicum miliaceum], encoded by AAT3 (Q43305); located in mitochondrion
   enzyme: aspartate aminotransferase [Methanocaldococcus jannaschii], encoded by serC (MJ0959)
   enzyme: aspartate aminotransferase [Saccharomyces cerevisiae], encoded by AAT2 (YLR027C); cofactors: pyridoxal 5'-phosphate
   enzyme: aspartate aminotransferase [Homo sapiens], encoded by GOT1 (P17174); located in cytosol
   enzyme: aspartate aminotransferase [Sulfolobus solfataricus], encoded by aspB-2 (SSO0897); cofactors: pyridoxal 5'-phosphate; inhibited by sodium tetrahydridoborate
   enzyme: aspartate transaminase [Escherichia coli], encoded by aspC (b0928); cofactors: pyridoxal 5'-phosphate; inhibited by (S)-4-amino-4,5-dihydro-2-thiophenecarboxylate, maleate (competitive), 2-methylaspartate (allosteric); located in cytosol
   enzyme: aspartate aminotransferase, gene not recorded
   follows step 9
8. L-aspartate => L-aspartate [out] (TRANS-RXN-373)
   no enzyme is linked to this step in the database
9. L-aspartate + 2-oxoglutarate <=> oxaloacetate + L-glutamate (EC 2.6.1.1; RXN-13697)
   enzyme: aspartate transaminase [Panicum miliaceum], encoded by AAT2 (Q42391); located in cytosol
   enzyme: aspartate aminotransferase [Homo sapiens], encoded by GOT2 (P00505); located in mitochondrion
   enzyme: aspartate aminotransferase, gene not recorded
   follows step 7
10. H+ + NADPH + oxaloacetate <=> (S)-malate + NADP+ (EC 1.1.1.82; MALATE-DEHYDROGENASE-NADP+-RXN)
   enzyme: malate dehydrogenase (NADP), gene not recorded
   enzyme: malate dehydrogenase (NADP) [Spinacia oleracea], encoded by MDH (P52426)
   enzyme: NADP malate dehydrogenase, gene not recorded
   enzyme: NADP malate dehydrogenase [Zea mays], encoded by MDH6
   follows step 6
11. (S)-malate => (S)-malate [out] (TRANS-RXN-374)
   no enzyme is linked to this step in the database
12. (S)-malate + NADP+ => pyruvate + CO2 + NADPH (EC 1.1.1.40; MALIC-NADP-RXN)
   enzyme: malate dehydrogenase (oxaloacetate-decarboxylating) (NADP+), gene not recorded (protein NADP malic enzyme)
   enzyme: malate dehydrogenase [Escherichia coli], encoded by maeB (b2463); cofactors: Mg2+, Mn2+; activated by acetyl phosphate, ammonium, β-D-glucose 6-phosphate, L-glutamate, L-aspartate, K+; inhibited by cyclic-AMP (allosteric), NADP+, acetyl-CoA (allosteric), fumarate, Zn2+, oxaloacetate (allosteric), NADH (allosteric)
   enzyme: malate dehydrogenase [Zea mays], encoded by me1; located in chloroplast
   follows step 10
13. oxaloacetate + ATP <=> CO2 + phosphoenolpyruvate + ADP (EC 4.1.1.49; PEPCARBOXYKIN-RXN)
   enzyme: phosphoenolpyruvate carboxykinase (ATP) [Megathyrsus maximus], encoded by PEPCK (Q7XAU8)
   enzyme: phosphoenolpyruvate carboxykinase (ATP) [Arabidopsis thaliana], encoded by PCK1 (At4g37870); located in cytosol
   enzyme: phosphoenolpyruvate carboxykinase (ATP) [Escherichia coli], encoded by pck (b3403); cofactors: Mg2+; activated by Ca2+; inhibited by phosphoenolpyruvate, ATP; located in cytosol
   follows step 9, 6
14. CO2 + H2O <=> hydrogencarbonate + H+ (EC 4.2.1.1; RXN0-5224)
   enzyme: β-carbonic anhydrase [Flaveria bidentis], encoded by CA3 (Q84Y09); cofactors: Zn2+
   enzyme: carbonic anhydrase [Methanothermobacter thermautotrophicus], encoded by cab (Q50565); cofactors: Zn2+
   enzyme: carbonic anhydrase [Escherichia coli], encoded by can (b0126); cofactors: Zn2+; located in cytosol
   enzyme: carbonate dehydratase [Arabidopsis thaliana], encoded by CA1 (At3g01500); located in chloroplast
   enzyme: carbonic anhydrase [Homo sapiens], encoded by CA1 (P00915); located in extracellular space, cytoplasm
   enzyme: carbonic anhydrase [Escherichia coli], encoded by cynT (b0339); cofactors: Zn2+; inhibited by acetazolamide, cyanate; located in cytosol
   enzyme: carbonate dehydratase [Zea mays], encoded by CA2
   enzyme: carbonate dehydratase [Parasynechococcus marenigrum WH 8102], encoded by ndhA (SYNW2274), ndhB (SYNW1873), ndhC (SYNW0207), ndhE (Q7U405), ndhH (SYNW2299), ndhI (SYNW2273), ndhJ (SYNW0209), ndhK (SYNW0208), ndhL (SYNW1521), ndhM (SYNW2258), ndhN (SYNW2066); located in thylakoid membrane
   enzyme: carbonate dehydratase [Parasynechococcus marenigrum WH 8102], encoded by ndhG (Q7U404); located in inner membrane (sensu Gram-negative Bacteria)
   enzyme: carbonate dehydratase [Parasynechococcus marenigrum WH 8102], encoded by ndhO (SYNW2219); located in thylakoid membrane, inner membrane (sensu Gram-negative Bacteria)
   enzyme: carbonate dehydratase [Parasynechococcus marenigrum WH 8102], encoded by ndhD4 (Q7U5J4), ndhF4 (Q7U5J3); located in membrane
   enzyme: carbonate dehydratase [Parasynechococcus marenigrum WH 8102], encoded by cupB (Q7U5J5)
   follows step 12

Genes (52): AOAT1, alaA, GPT, TAA1, aat, AlaAT-2, alaC, GPT2, AOAT2, alaB, pdk1, PPC3, ppcA, ppc, pep1, aspC, Got1, GOT1, AAT3, serC, AAT2, aspB-2, GOT2, MDH, MDH6, maeB, me1, PEPCK, PCK1, pck, CA3, cab, can, CA1, cynT, CA2, ndhA, ndhB, ndhC, ndhE, ndhG, ndhH, ndhI, ndhJ, ndhK, ndhL, ndhM, ndhN, ndhO, ndhD4, ndhF4, cupB

Identifier: PWY-7117
Synonyms: C4 photosynthesis, PEPCK type
Pathway class: Photosynthesis
Expected taxonomic range: Magnoliopsida; Poaceae
Expected taxonomic range: Poaceae
